PAR32 (SGD:S000002332)
GO-CAM causal activity model. Organism: Saccharomyces cerevisiae S288C.

Annotated activities:
- PAR32 has no recorded molecular function [GO_REF:0000015]
- PAR32 has no recorded biological process [GO_REF:0000015]
Other statements:
- PAR32 (located in cytoplasm) [PMID 26172854]